Reaction: dolichyl phosphate + 3-O-(alpha-D-Mannosyl)-L-threonyl-[protein] = [Protein]-L-threonine + dolichyl beta-D-mannosyl phosphate
Mass and charge balanced.

The same reaction in each source database:
- KEGG: Dolichyl phosphate D-mannose + [Protein]-L-threonine <=> Dolichyl phosphate + 3-O-(alpha-D-Mannosyl)-L-threonyl-[protein]

Names: dolichyl-beta-D-mannosyl-phosphate:protein-threonine O-D-mannosyltransferase; dolichyl-phosphate-mannose--protein mannosyltransferase
EC numbers: 2.4.1.109 (dolichyl-phosphate-mannose--protein mannosyltransferase)
Source identifiers: KEGG R11399
MetaNetX MNXR114696
